5 reactions in ModelSEED biochemistry, ordered through shared intermediates.

1. NAD + O2 + 2 H+ + Perillaldehyde => H2O + NADH + Perillic acid
  RXN-11462.c, rxn21846
2. NADH + O2 + H+ + (+)-Limonene => H2O + NAD + Perillyl-Alcohols
  D-limonene 7-hydroxylase, rxn21872; EC 1.14.13.-
3. NADH + O2 + H+ + (+)-Limonene => H2O + NAD + (+)-perillyl alcohol
  D-limonene 7-hydroxylase, rxn46077
4. NAD + (+)-perillyl alcohol <=> NADH + H+ + (+)-perillyl aldehyde
  unnamed reaction, rxn40597; EC 1.1.1.144; dG'0 6.9 +/- 0.3 kcal/mol (eQuilibrator)
5. NADH + O2 + (+)-perillyl aldehyde => H2O + NAD + (+)-perillate
  unnamed reaction, rxn47847

These steps belong to the MetaCyc pathway limonene degradation III (to perillate).
Classes: Limonene Degradation; Terpenoid Degradation; Secondary Metabolite Degradation; Degradation/Utilization/Assimilation